Hycanthone
Homo sapiens, Comparative Toxicogenomics Database, MeSH D006826

Hycanthone results in increased activity of protein:
- NR1I2 (PMID 25455453)

Hycanthone affects the activity of protein:
- TP53 (PMID 35435491)
